Relations of Homo sapiens chloride in HumanCyc, through Pathway Commons
These relations were computed from reaction records, so a cited paper may support only one of the underlying steps.

chloride is produced from 1-chloro-2,4-dinitrobenzene; glutathionate(1-).
chloride is used to produce hypochlorous acid [PMID 206633, 225142, 3032796, 7866270, 9348429, 10519157 and 12 more].
chloride reacts with hydrogen peroxide [PMID 206633, 225142, 3032796, 7866270, 9348429, 10519157 and 12 more].